MNXR144127: 2-amino-4,6-dinitrotoluene 2-N-glucosyltransferase

Reaction: UDP (MNXM1102128) + 2-amino-4,6-dinitrotoluene beta-D-glucoside (MNXM14193) + H(+) (MNXM1) = UDP-alpha-D-glucose (MNXM1364019) + 2-amino-4,6-dinitrotoluene (MNXM3456)
Mass and charge balanced.
EC numbers: 2.4.1

The same reaction in each source database:
- MetaCyc RXN-9745 (2-amino-4,6-dinitrotoluene 2-N-glucosyltransferase): UDP-alpha-D-glucose + 2-amino-4,6-dinitrotoluene => 2-amino-4,6-dinitrotoluene glucoside + UDP + 2 H+
- Rhea 80487: 2-amino-4,6-dinitrotoluene + UDP-alpha-D-glucose = 2-amino-4,6-dinitrotoluene beta-D-glucoside + UDP + H(+)
- ModelSEED rxn25804 (RXN-9745.c): 2-Amino-4,6-dinitrotoluene + UDP-GLUCOSE = UDP + 2-ADNT glucoside
- ModelSEED rxn46425 (2-amino-4,6-dinitrotoluene 2-N-glucosyltransferase): UDP-glucose + 2-Amino-4,6-dinitrotoluene = UDP + 2-ADNT glucoside
